HM13: innate immunity interactions
Curated in InnateDB. Organism: Homo sapiens.

Complex of 22 interactors (physical association). anti tag coimmunoprecipitation, epithelial cell, embryonic kidney cell line, PMID 21903422
Complex of 28 interactors (physical association). anti tag coimmunoprecipitation, epithelial cell, embryonic kidney cell line, PMID 21903422